Data on one enzyme class from the literature (BRENDA) (part 6 of 19)
Reaction: specific for a P1 residue that is hydrophobic, and P1' variable, but often Pro

Inhibitors (-) (continued):
- 3-pentadecylphenol (isolated from the CH2Cl2 extracts of the sacrotestas of Ginkgo biloba); Human immunodeficiency virus 1 [Lee 2008a]
- 3-tert-Butylcarbamoyl-4-[2-hydroxy-4-(2-hydroxy-indan-1-ylcarbamoyl)-5-phenyl-pentyl]-piperazine-1-carboxylic acid benzyl ester (0.35-0.37 nM); Human immunodeficiency virus 1 [Vacca 1994]
- 3-tridecylphenol (isolated from the CH2Cl2 extracts of the sacrotestas of Ginkgo biloba); Human immunodeficiency virus 1 [Lee 2008a]
- 4,4'-[(3S,4S)-pyrrolidine-3,4-diylbis(benzylsulfamoyl)]dibenzamide; Human immunodeficiency virus 1 [Boettcher 2008]
- 4,4'-[(3S,4S)-pyrrolidine-3,4-diylbis[[4-(trifluoromethyl)benzyl]sulfamoyl]]dibenzamide; Human immunodeficiency virus 1 [Boettcher 2008]
- 4,5-anhydro-1,2,6-trideoxy-2-[[N-(phenoxyacetyl)-L-valyl]amino]-1,6-diphenyl-D-galactitol; Human immunodeficiency virus 1 [Olajuyigbe 2016]
- 4,7-dibenzyl-1,3-bis(2-chlorobenzyl)-5,6-dihydroxy-1,3-diazepan-2-one; Human immunodeficiency virus 1 [Khedkar 2010]
- 4,7-dibenzyl-1,3-bis(2-ethoxyethyl)-5,6-dihydroxy-1,3-diazepan-2-one; Human immunodeficiency virus 1 [Khedkar 2010]
- 4,7-dibenzyl-1,3-bis(2-fluorobenzyl)-5,6-dihydroxy-1,3-diazepan-2-one; Human immunodeficiency virus 1 [Khedkar 2010]
- 4,7-dibenzyl-1,3-bis(3,3-dimethylbutyl)-5,6-dihydroxy-1,3-diazepan-2-one; Human immunodeficiency virus 1 [Khedkar 2010]
- 4,7-dibenzyl-1,3-bis(3-bromobenzyl)-5,6-dihydroxy-1,3-diazepan-2-one; Human immunodeficiency virus 1 [Khedkar 2010]
- 4,7-dibenzyl-1,3-bis(3-chlorobenzyl)-5,6-dihydroxy-1,3-diazepan-2-one; Human immunodeficiency virus 1 [Khedkar 2010]
- 4,7-dibenzyl-1,3-bis(3-fluorobenzyl)-5,6-dihydroxy-1,3-diazepan-2-one; Human immunodeficiency virus 1 [Khedkar 2010]
- 4,7-dibenzyl-1,3-bis(4-bromobenzyl)-5,6-dihydroxy-1,3-diazepan-2-one; Human immunodeficiency virus 1 [Khedkar 2010]
- 4,7-dibenzyl-1,3-bis(4-chlorobenzyl)-5,6-dihydroxy-1,3-diazepan-2-one; Human immunodeficiency virus 1 [Khedkar 2010]
- 4,7-dibenzyl-1,3-bis(4-fluorobenzyl)-5,6-dihydroxy-1,3-diazepan-2-one; Human immunodeficiency virus 1 [Khedkar 2010]
- 4,7-dibenzyl-1,3-bis(cyclobutylmethyl)-5,6-dihydroxy-1,3-diazepan-2-one; Human immunodeficiency virus 1 [Khedkar 2010]
- 4,7-dibenzyl-1,3-bis(cyclohexylmethyl)-5,6-dihydroxy-1,3-diazepan-2-one; Human immunodeficiency virus 1 [Khedkar 2010]
- 4,7-dibenzyl-1,3-bis(cyclopentylmethyl)-5,6-dihydroxy-1,3-diazepan-2-one; Human immunodeficiency virus 1 [Khedkar 2010]
- 4,7-dibenzyl-1,3-bis(cyclopropylmethyl)-5,6-dihydroxy-1,3-diazepan-2-one; Human immunodeficiency virus 1 [Khedkar 2010]
- 4,7-dibenzyl-1,3-bis[2-(ethenyloxy)ethyl]-5,6-dihydroxy-1,3-diazepan-2-one; Human immunodeficiency virus 1 [Khedkar 2010]
- 4,7-dibenzyl-1,3-dibutyl-5,6-dihydroxy-1,3-diazepan-2-one; Human immunodeficiency virus 1 [Khedkar 2010]
- 4,7-dibenzyl-1,3-diethyl-5,6-dihydroxy-1,3-diazepan-2-one; Human immunodeficiency virus 1 [Khedkar 2010]
- 4,7-dibenzyl-1,3-diheptyl-5,6-dihydroxy-1,3-diazepan-2-one; Human immunodeficiency virus 1 [Khedkar 2010]
- 4,7-dibenzyl-1,3-dihexyl-5,6-dihydroxy-1,3-diazepan-2-one; Human immunodeficiency virus 1 [Khedkar 2010]
- 4,7-dibenzyl-1-decyl-5,6-dihydroxy-3-nonyl-1,3-diazepan-2-one; Human immunodeficiency virus 1 [Khedkar 2010]
- 4,7-dibenzyl-5,6-dihydroxy-1,3-bis(2-methoxybenzyl)-1,3-diazepan-2-one; Human immunodeficiency virus 1 [Khedkar 2010]
- 4,7-dibenzyl-5,6-dihydroxy-1,3-bis(2-methoxyethyl)-1,3-diazepan-2-one; Human immunodeficiency virus 1 [Khedkar 2010]
- 4,7-dibenzyl-5,6-dihydroxy-1,3-bis(2-methylprop-2-en-1-yl)-1,3-diazepan-2-one; Human immunodeficiency virus 1 [Khedkar 2010]
- 4,7-dibenzyl-5,6-dihydroxy-1,3-bis(2-methylpropyl)-1,3-diazepan-2-one; Human immunodeficiency virus 1 [Khedkar 2010]
- 4,7-dibenzyl-5,6-dihydroxy-1,3-bis(3-hydroxybenzyl)-1,3-diazepan-2-one; Human immunodeficiency virus 1 [Khedkar 2010]
- 4,7-dibenzyl-5,6-dihydroxy-1,3-bis(3-iodobenzyl)-1,3-diazepan-2-one; Human immunodeficiency virus 1 [Khedkar 2010]
- 4,7-dibenzyl-5,6-dihydroxy-1,3-bis(3-methoxybenzyl)-1,3-diazepan-2-one; Human immunodeficiency virus 1 [Khedkar 2010]
- 4,7-dibenzyl-5,6-dihydroxy-1,3-bis(3-methylbenzyl)-1,3-diazepan-2-one; Human immunodeficiency virus 1 [Khedkar 2010]
- 4,7-dibenzyl-5,6-dihydroxy-1,3-bis(3-methylbut-2-en-1-yl)-1,3-diazepan-2-one; Human immunodeficiency virus 1 [Khedkar 2010]
- 4,7-dibenzyl-5,6-dihydroxy-1,3-bis(3-methylbutyl)-1,3-diazepan-2-one; Human immunodeficiency virus 1 [Khedkar 2010]
- 4,7-dibenzyl-5,6-dihydroxy-1,3-bis(3-nitrobenzyl)-1,3-diazepan-2-one; Human immunodeficiency virus 1 [Khedkar 2010]
- 4,7-dibenzyl-5,6-dihydroxy-1,3-bis(4-hydroxybenzyl)-1,3-diazepan-2-one; Human immunodeficiency virus 1 [Khedkar 2010]
- 4,7-dibenzyl-5,6-dihydroxy-1,3-bis(4-methoxybenzyl)-1,3-diazepan-2-one; Human immunodeficiency virus 1 [Khedkar 2010]
- 4,7-dibenzyl-5,6-dihydroxy-1,3-bis(4-methylbenzyl)-1,3-diazepan-2-one; Human immunodeficiency virus 1 [Khedkar 2010]
- 4,7-dibenzyl-5,6-dihydroxy-1,3-bis(4-methylpentyl)-1,3-diazepan-2-one; Human immunodeficiency virus 1 [Khedkar 2010]
- 4,7-dibenzyl-5,6-dihydroxy-1,3-bis(5-methylhexyl)-1,3-diazepan-2-one; Human immunodeficiency virus 1 [Khedkar 2010]
- 4,7-dibenzyl-5,6-dihydroxy-1,3-bis(naphthalen-1-ylmethyl)-1,3-diazepan-2-one; Human immunodeficiency virus 1 [Khedkar 2010]
- 4,7-dibenzyl-5,6-dihydroxy-1,3-bis(naphthalen-2-ylmethyl)-1,3-diazepan-2-one; Human immunodeficiency virus 1 [Khedkar 2010]
- 4,7-dibenzyl-5,6-dihydroxy-1,3-bis(pyridin-2-ylmethyl)-1,3-diazepan-2-one; Human immunodeficiency virus 1 [Khedkar 2010]
- 4,7-dibenzyl-5,6-dihydroxy-1,3-bis(pyridin-3-ylmethyl)-1,3-diazepan-2-one; Human immunodeficiency virus 1 [Khedkar 2010]
- 4,7-dibenzyl-5,6-dihydroxy-1,3-bis(pyridin-4-ylmethyl)-1,3-diazepan-2-one; Human immunodeficiency virus 1 [Khedkar 2010]
- 4,7-dibenzyl-5,6-dihydroxy-1,3-bis[2-(2-methoxyethoxy)ethyl]-1,3-diazepan-2-one; Human immunodeficiency virus 1 [Khedkar 2010]
- 4,7-dibenzyl-5,6-dihydroxy-1,3-bis[2-(morpholin-4-yl)ethyl]-1,3-diazepan-2-one; Human immunodeficiency virus 1 [Khedkar 2010]
- 4,7-dibenzyl-5,6-dihydroxy-1,3-bis[3-(hydroxymethyl)benzyl]-1,3-diazepan-2-one; Human immunodeficiency virus 1 [Khedkar 2010]
- 4,7-dibenzyl-5,6-dihydroxy-1,3-bis[3-(trifluoromethyl)benzyl]-1,3-diazepan-2-one; Human immunodeficiency virus 1 [Khedkar 2010]
- 4,7-dibenzyl-5,6-dihydroxy-1,3-bis[4-(hydroxymethyl)benzyl]-1,3-diazepan-2-one (DMP323; enantiomer of DMP323); Human immunodeficiency virus 1 [Khedkar 2010]
- 4,7-dibenzyl-5,6-dihydroxy-1,3-bis[4-(trifluoromethyl)benzyl]-1,3-diazepan-2-one; Human immunodeficiency virus 1 [Khedkar 2010]
- 4,7-dibenzyl-5,6-dihydroxy-1,3-di(prop-2-en-1-yl)-1,3-diazepan-2-one; Human immunodeficiency virus 1 [Khedkar 2010]
- 4,7-dibenzyl-5,6-dihydroxy-1,3-di(prop-2-yn-1-yl)-1,3-diazepan-2-one; Human immunodeficiency virus 1 [Khedkar 2010]
- 4,7-dibenzyl-5,6-dihydroxy-1,3-dimethyl-1,3-diazepan-2-one; Human immunodeficiency virus 1 [Khedkar 2010]
- 4,7-dibenzyl-5,6-dihydroxy-1,3-dipentyl-1,3-diazepan-2-one; Human immunodeficiency virus 1 [Khedkar 2010]
- 4,7-dibenzyl-5,6-dihydroxy-1,3-dipropyl-1,3-diazepan-2-one; Human immunodeficiency virus 1 [Khedkar 2010]
- 4,7-dihydroxy-3-[4-(2-methoxyphenyl)butyl]-2H-chromen-2-one; Human immunodeficiency virus 1 [Deeb 2010]
- 4-[[(6-[[(4-aminothiophen-2-yl)carbonyl]amino]-1,3-benzoxazol-2-yl)carbonyl]amino]thiophene-2-carboxylic acid (non-competitive); Human immunodeficiency virus 1 [Chang 2010]
- 4-acetylphenoxyacetyl-Phe-PSI(S,R,S)[OH]-Phe-4-acetylphenoxyacetyl (IC50: 0.023 mM); Human immunodeficiency virus 1 [Tossi 2003]
- 4-acetylphenoxyacetyl-Phe-PSI(S,S,S)[OH]-Phe-4-acetylphenoxyacetyl (IC50: 0.019 mM); Human immunodeficiency virus 1 [Tossi 2003]
- 4-amino-N-[(2R,3S)-3-{[(aminooxy)carbonyl]amino}-2-hydroxy-4-phenylbutyl]-N-{[(2S)-5-oxopyrrolidin-2-yl]methyl}benzenesulfonamide; Human immunodeficiency virus 1 [Ghosh 2009]
- 4-Benzyl-1-[2-hydroxy-4-(2-hydroxy-indan-1-ylcarbamoyl)-5-phenyl-pentyl]-piperazine-2-carboxylic acid tert-butylamide (IC50: 2.0 mM); Human immunodeficiency virus 1 [Vacca 1994]
- 4-formylphenoxyacetyl-Phe-PSI(S,R,S)[OH]-Phe-4-acetylphenoxyacetyl (IC50: 0.08 mM); Human immunodeficiency virus 1 [Tossi 2003]
- 4-formylphenoxyacetyl-Phe-PSI(S,S,S)[OH]-Phe-4-acetylphenoxyacetyl (IC50: 0.068 mM); Human immunodeficiency virus 1 [Tossi 2003]
- 4-hydroxy-3-(3-oxo-1-phenylbutyl)-2H-chromen-2-one; Human immunodeficiency virus 1 [Deeb 2010]
- 4-hydroxy-3-(3-phenoxypropyl)-2H-chromen-2-one; Human immunodeficiency virus 1 [Deeb 2010]
- 4-hydroxy-3-(4-phenylbutyl)-2H-chromen-2-one; Human immunodeficiency virus 1 [Deeb 2010]
- 4-hydroxy-3-[(2-methylphenyl)sulfanyl]-6-phenyl-2H-pyran-2-one; Human immunodeficiency virus 1 [Deeb 2010]
- 4-hydroxy-3-[(2-methylphenyl)sulfanyl]-6-phenyl-6-(2-phenylethyl)-5,6-dihydro-2H-pyran-2-one; Human immunodeficiency virus 1 [Deeb 2010]
- 4-hydroxy-3-[3-(phenylsulfanyl)propyl]-2H-chromen-2-one; Human immunodeficiency virus 1 [Deeb 2010]
- 4-hydroxy-3-[3-methyl-1-(phenylsulfanyl)butyl]-6-phenyl-2H-pyran-2-one; Human immunodeficiency virus 1 [Deeb 2010]
- 4-hydroxy-3-[4-(2-methoxyphenyl)butyl]-2H-chromen-2-one; Human immunodeficiency virus 1 [Deeb 2010]
- 4-hydroxy-6-(3-methylbutyl)-6-phenyl-3-[(2-phenylethyl)sulfanyl]-5,6-dihydro-2H-pyran-2-one; Human immunodeficiency virus 1 [Deeb 2010]
- 4-hydroxy-6-(3-methylphenyl)-3-[[2-(propan-2-yl)phenyl]sulfanyl]-2H-pyran-2-one; Human immunodeficiency virus 1 [Deeb 2010]
- 4-hydroxy-6-(4-hydroxyphenyl)-3-[(2-phenylethyl)sulfanyl]-2H-pyran-2-one; Human immunodeficiency virus 1 [Deeb 2010]
- 4-hydroxy-6-pentyl-6-phenyl-3-[(2-phenylethyl)sulfanyl]-5,6-dihydro-2H-pyran-2-one; Human immunodeficiency virus 1 [Deeb 2010]
- 4-hydroxy-6-phenyl-3-(phenylsulfanyl)-2H-pyran-2-one; Human immunodeficiency virus 1 [Deeb 2010]
- 4-hydroxy-6-phenyl-3-[(2-phenylethyl)sulfanyl]-2H-pyran-2-one; Human immunodeficiency virus 1 [Deeb 2010]
- 4-hydroxy-6-phenyl-3-[(2-phenylethyl)sulfanyl]-5,6-dihydro-2H-pyran-2-one; Human immunodeficiency virus 1 [Deeb 2010]
- 4-hydroxy-6-phenyl-3-[(2-phenylethyl)sulfanyl]-6-propyl-5,6-dihydro-2H-pyran-2-one; Human immunodeficiency virus 1 [Deeb 2010]
- 4-hydroxy-6-phenyl-3-[[2-(propan-2-yl)phenyl]sulfanyl]-2H-pyran-2-one; Human immunodeficiency virus 1 [Deeb 2010]
- 4-hydroxy-6-phenyl-3-[phenyl(phenylsulfanyl)methyl]-2H-pyran-2-one; Human immunodeficiency virus 1 [Deeb 2010]
- 4-hydroxy-6-phenyl-6-(2-phenylethyl)-3-(phenylsulfanyl)-5,6-dihydro-2H-pyran-2-one; Human immunodeficiency virus 1 [Deeb 2010]
- 4-hydroxy-6-phenyl-6-(2-phenylethyl)-3-[[2-(propan-2-yl)phenyl]sulfanyl]-5,6-dihydro-2H-pyran-2-one; Human immunodeficiency virus 1 [Deeb 2010]
- 4-hydroxy-7,8-dimethyl-3-(3-oxo-1-phenylbutyl)-2H-chromen-2-one; Human immunodeficiency virus 1 [Deeb 2010]
- 4-oxo-4H-chromene-2-carboxylic acid (1-{1-benzyl-3-[3-benzyl-1-(2-hydroxy-5-methyl-cyclopentyl)-2-oxo-pyrrolidin-3-yl]-2-hydroxy-propylcarbamoyl}-2-methyl-propyl)-amide (IC50: 0.1 nM); Human immunodeficiency virus 1 [Vacca 1994]
- 5,5'-dithiobis(2-nitrobenzoic acid) (enzyme activity is lost when a mixed disulfide is formed between 5,5'-dithiobis(2-nitrobenzoic acid) and Cys95, the same mixed disulfide at Cys67 reduces activity by 50%. Normal activity can be restored when the enzyme is treated with dithiothreitol); Human immunodeficiency virus 1 [Davis 1996]
- 5,6-dihydro-4-hydroxy-6-((naphthalen-1-yloxy)methyl)-6-phenyl-3-(phenylthio)pyran-2-one; Human immunodeficiency virus 1 [He 2011]
- 5,6-dihydro-4-hydroxy-6-((naphthalen-2-yloxy)methyl)-6-phenyl-3-(phenylthio)pyran-2-one; Human immunodeficiency virus 1 [He 2011]
- 5,6-dihydro-4-hydroxy-6-phenyl-3-(phenylthio)-6-((phenylthio)methyl)pyran-2-one; Human immunodeficiency virus 1 [He 2011]
- 5-(3-chlorobenzyl)-1,2-dihydro-3H-pyrazol-3-one; Human immunodeficiency virus 1 [Deeb 2010]
- 5-[(8Z)-pentadec-8-en-1-yl]benzene-1,3-diol (isolated from the CH2Cl2 extracts of the sacrotestas of Ginkgo biloba); Human immunodeficiency virus 1 [Lee 2008a]
- 5-[4-hydroxy-6-oxo-2-phenyl-5-[(2-phenylethyl)sulfanyl]-3,6-dihydro-2H-pyran-2-yl]pentanoic acid; Human immunodeficiency virus 1 [Deeb 2010]
- 5-tridecylbenzene-1,3-diol (isolated from the CH2Cl2 extracts of the sacrotestas of Ginkgo biloba); Human immunodeficiency virus 1 [Lee 2008a]
- [1-(1-Benzyl-3-benzylcarbamoyl-3,3-difluoro-2-oxo-propylcarbamoyl)-2-methyl-propyl]-carbamic acid benzyl ester; Human immunodeficiency virus 1 [Vacca 1994]
- [1-(1-{1-benzyl-3-[2-(1-tert-butylcarbamoyl-2-methyl-butylcarbamoyl)-pyrrolidin-1-yl]-2-methoxy-propylcarbamoyl}-2-carbamoyl-ethylcarbamoyl)-3-methyl-butyl]-carbamic acid benzyl ester (IC50: 750 nM); Human immunodeficiency virus 1 [Vacca 1994]
- [1-Benzyl-2-hydroxy-4-(3-hydroxy-indan-1-ylcarbamoyl)-7-phenyl-hept-6-enyl]-carbamic acid tert-butyl ester (IC50: 0.55 nM); Human immunodeficiency virus 1 [Vacca 1994]
- [1-Benzyl-3-(3-benzyl-1-isothiochroman-4-yl-2-oxo-pyrrolidin-3-yl)-2-hydroxy-propyl]-carbamic acid tert-butyl ester (IC50: 111 nM); Human immunodeficiency virus 1 [Vacca 1994]
- [1-Benzyl-3-[3-benzyl-1-(2-hydroxy-5-methyl-cyclopentyl)-2-oxo-pyrrolidin-3-yl]-2-hydroxy-propyl]-carbamic acid tert-butyl ester (IC50: 17 nM); Human immunodeficiency virus 1 [Vacca 1994]
- [1-Benzyl-4-(2,2-dioxo-2lambda6-isothiochroman-4-ylcarbamoyl)-2-hydroxy-7-phenyl-hept-6-enyl]-carbamic acid tert-butyl ester (IC50: 2.3 nM); Human immunodeficiency virus 1 [Vacca 1994]
- A-790742 (50% effective concentration ranges from 2 to 7 nM against wild-type HIV-1. The activity is lowered by approximately 7fold in the presence of 50% human serum. A-790742 maintains potent antiviral activity against lopinavir-resistant variants generated in vitro as well as against a panel of molecular clones containing proteases derived from HIV-1 patient isolates with multiple protease mutations. HIV-1 pNL4-3 clones with a single V82L or I84V mutation are phenotypically resistant to A-790742 and ritonavir); Human immunodeficiency virus 1 [Dekhtyar 2008]
- A74704; Human immunodeficiency virus 1 [Ringe 1994]
- A79285 (a pseudo-C2 symmetric inhibitor, which contains a central difluoroketone motif); Human immunodeficiency virus 1 [Silva 1996]
- Ac-His-Gly-Trp-Ile-PSI[N-CH(CH2(CH3)2)-CH(OH)-CH2-CH2-C(O)]-Glu-His-Gly-Asp-NH2; Human immunodeficiency virus 1 [Ringe 1994]
- Ac-HMSFNL (IC50: 0.19 mM); Human immunodeficiency virus 1 [Schramm 1993]
- Ac-HMTLNF; Human immunodeficiency virus 1 [Schramm 1993]
- Ac-HTLNF; Human immunodeficiency virus 1 [Schramm 1993]
- Ac-IGLTLNF; Human immunodeficiency virus 1 [Schramm 1993]
- Ac-LTLNF; Human immunodeficiency virus 1 [Schramm 1993]
- Ac-QIGMTLNF (IC50: 0.44 mM); Human immunodeficiency virus 1 [Schramm 1993]
- Ac-RASQNY (product inhibition with Ac-SQNYPVV as substrate); Human immunodeficiency virus 1 [Meek 1994]
- Ac-RKIL (product inhibition with Ac-RKILFLDG-NH2 as substrate); Human immunodeficiency virus 1 [Meek 1994]
- Ac-SQNY (product inhibition with Ac-RASQNYPVV or Ac-SQNYFLDG-NH2 as substrate); Human immunodeficiency virus 1 [Meek 1994]
- Ac-TI-Nle-(CH2-NH)-Nle-QR-amide; Human immunodeficiency virus 1 [Blundell 1990]
- Ac-TLNF (IC50: 1.5 mM); Human immunodeficiency virus 1 [Schramm 1993]
- Ac-TLNF-NH2 (IC50 is above 2 mM); Human immunodeficiency virus 1 [Schramm 1993]
- Ac-TVSFNF (IC50: 0.08 mM); Human immunodeficiency virus 1 [Schramm 1993]
- Ace-T-I-Nle-r-Nle-Q-R (substrate analogue peptide inhibitor); Human immunodeficiency virus 1 [Liu 2005]
- Ace-T-I-Nle-r-Nle-Q-R (substrate analogue, competitive inhibition of the HIV-1 protease, mimicks the p2-NC cleavage site); Human immunodeficiency virus 1 [Tie 2005]
- Ace-TINlerNleQR; Human immunodeficiency virus 1 [Agniswamy 2019]
- acetyl pepstatin (0.1 mg/ml, 98.5% inhibition); Human immunodeficiency virus 1 [Narendra Babu 2008]
- acetyl pepstatin (study on impact of active site region aspartyl residues 25 and 29 on the binding by differential scanning calorimetry. Binding is most sensitive to mutantion D25N, with DeltaTm ratio for mutant/wild-type of 16.3. Binding is nearly abolished by the mutation D29N); Human immunodeficiency virus 1 [Sayer 2008b]
- acetyl-pepstatin; Human immunodeficiency virus 1 [Dunn 2004, Lee 2008a, Lee 2008b, Lee 2010]
- AG1776; Human immunodeficiency virus 1 [Clemente 2004]
- allyl N-[(1R,2S)-1-benzyl-2-hydroxy-3-[(4S)-4-methyl-1,1-dioxo-1,3,4,5-tetrahydro-2H-1lambda6,2-benzothiazepin-2-yl]propyl]carbamate; Human immunodeficiency virus 1 [Ganguly 2011]
- alpha2-Macroglobulin (activity with Moloney murrine sarcoma virus-derived gag protein is inhibited at pH 5.5-7.4, activity with B chain of oxidized insulin is scarcely inhibited); Human immunodeficiency virus 1 [Athauda 1993]
- amprenavir; Human immunodeficiency virus 1 [Specker 2006, Surleraux 2005, Shuman 2004, Coman 2008, Mimoto 2008, Altman 2008a, Blackburn 2009, Dirauf 2010, Nalam 2010, Hilton 2010, Ghosh 2011, Agniswamy 2019, Cong 2018, Gerlits 2017, Yu 2015]
- amprenavir (less effective on HIV-2 protease than on HIV-1 protease); Human immunodeficiency virus 1 [Tie 2012]
- amprenavir (study on impact of active site region aspartyl residues 25 and 29 on the binding by differential scanning calorimetry. Binding is most sensitive to mutantion D25N, with DeltaTm ratio for mutant/wild-type of 35.8); Human immunodeficiency virus 1 [Sayer 2008b]
- Arg-Arg (with KARV-Nle-Phe(NO2)-EA-Nle-NH2 as substrate); Human immunodeficiency virus 1 [Louis 1998]
- Arg-Arg-Leu (with KARV-Nle-Phe(NO2)-EA-Nle-NH2 as substrate); Human immunodeficiency virus 1 [Louis 1998]
- Arg-Arg-Phe (with KARV-Nle-Phe(NO2)-EA-Nle-NH2 as substrate); Human immunodeficiency virus 1 [Louis 1998]
- Arg-Glu (with KARV-Nle-Phe(NO2)-EA-Nle-NH2 as substrate); Human immunodeficiency virus 1 [Louis 1998]
- Arg-Glu-Asp (with KARV-Nle-Phe(NO2)-EA-Nle-NH2 as substrate); Human immunodeficiency virus 1 [Louis 1998]
- Arg-Glu-Leu (with KARV-Nle-Phe(NO2)-EA-Nle-NH2 as substrate); Human immunodeficiency virus 1 [Louis 1998]
- Arg-Leu-Ala-Phe (with KARV-Nle-Phe(NO2)-EA-Nle-NH2 as substrate); Human immunodeficiency virus 1 [Louis 1998]
- Arg-Leu-Asn-Phe (IC50: 0.87 mM); Human immunodeficiency virus 1 [Schramm 1993]
- Asp-Asp; Human immunodeficiency virus 1 [Louis 1998]
- Asp-Asp-Leu; Human immunodeficiency virus 1 [Louis 1998]
- Asp-Asp-Phe; Human immunodeficiency virus 1 [Louis 1998]
- Asp-Glu-Leu; Human immunodeficiency virus 1 [Louis 1998]
- Asp-Leu-Ala-Phe; Human immunodeficiency virus 1 [Louis 1998]
- atazanavir; Human immunodeficiency virus 1 [Surleraux 2005, Coman 2008, Mimoto 2008, Altman 2008a, Blackburn 2009, Chandra 2009, Mahalingam 2010, Nalam 2010, Hilton 2010, Rhee 2010, Ghosh 2011, Lv 2017]
- atazanavir (study on impact of active site region aspartyl residues 25 and 29 on the binding by differential scanning calorimetry); Human immunodeficiency virus 1 [Sayer 2008b]
- atazanavir (study on the use of suboptimal concentrations of inhibitors atazanavir and lopinavir. Even with high levels of inhibition of viral infectivity, IC90, most of the Gag and Gag-Pol polyproteins are processed, although slight but significant increases in processing intermediates of Gag Are detected. Drug treatments cause a significant increase in the proportion of viruses displaying either immature or aberrant mature morphologies. The aberrant mature particles are characterized by an electron-dense region at the viral periphery and an electron-lucent core structure in the viral center. Drug treatments cause only a slight decrease in overall thermodynamic stability of the viral RNA dimer); Human immunodeficiency virus 1 [Moore 2008]
- ATBI (aspartic protease inhibitor: Ala-Gly-Lys-Lys-Asp-Asp-Asp-Asp-Pro-Pro-Glu, from Bacillus sp.); Human immunodeficiency virus 1 [Vathipadiekal 2010]
- BEA369 (molecular dynamics simulation study on the role of protonation in the protease complex with inhibitor BEA369. Protonation of aspartic acids Asp25/Asp25' has a strong influence on the dynamics behavior of the complex, the binding free energy of BEA369, and inhibitor-residue interactions. Relative binding free energies show that protonation of Asp25 results in the strongest binding of BEA369 to HIV-1 protease. Inhibitor-residue interactions indicate that protonation of Asp25 has the most favorable effect on binding of BEA369. Protonation of Asp25 strongly influences the water-mediated link of a conserved water molecule, Wat301); Human immunodeficiency virus 1 [Chen 2009]
- benzyl [(5S,8S,9R,10R,11S,14S)-8,11-dibenzyl-9,10-dihydroxy-15-methyl-3,6,13-trioxo-1-phenyl-5-(propan-2-yl)-2-oxa-4,7,12-triazahexadecan-14-yl]carbamate; Human immunodeficiency virus 1 [da Cunha 2009]
- bis-[(L-valine-N-methylamide)-2-phenyl-3-yl-propionamide] sulfide; Human immunodeficiency virus 1 [Lu 2010]
- bis-[(L-valine-N-methylamide)-2-phenyl-3-yl-propionamide] sulfoxide; Human immunodeficiency virus 1 [Lu 2010]
- bis-[(L-valine-N-methylamide)-2-phenyl-3-yl-propionamide] sulfoximine; Human immunodeficiency virus 1 [Lu 2010]
- bis-[[N-(1S,2R)-2,3-dihydro-2-hydroxy-1H-inden-1-yl]-2S-phenyl-3-yl-propionamide] sulfoximine; Human immunodeficiency virus 1 [Lu 2010]
- bis-[[N-(2R)-phenylglycinol]-2-phenyl-3-yl-propionamide] sulfide; Human immunodeficiency virus 1 [Lu 2010]
- bis-[[N-(2R)-phenylglycinol]-2-phenyl-3-yl-propionamide] sulfoxide; Human immunodeficiency virus 1 [Lu 2010]
- bis-[[N-(2R)-phenylglycinol]-2-phenyl-3-yl-propionamide]sulfoximine; Human immunodeficiency virus 1 [Lu 2010]
- bis-[[N-(2S)-phenylglycinol]-2-phenyl-3-yl-propionamide] sulfide; Human immunodeficiency virus 1 [Lu 2010]
- bis-[[N-(2S)-phenylglycinol]-2-phenyl-3-yl-propionamide] sulfoxide; Human immunodeficiency virus 1 [Lu 2010]
- bis-[[N-(2S)-phenylglycinol]-2-phenyl-3-yl-propionamide] sulfoximine; Human immunodeficiency virus 1 [Lu 2010]
- compound J; Human immunodeficiency virus 1 [Mimoto 2008]
- darunavir; Human immunodeficiency virus 1 [Altman 2008a, Sayer 2008a, Liu 2008, Blackburn 2009, Ghosh 2009, Mahalingam 2010, Nalam 2010, Hilton 2010, Rhee 2010, Gao 2011, Ali 2010, Ghosh 2011, Ganguly 2011, Tie 2012, Ishima 2010, Agniswamy 2019, Cong 2018, Gerlits 2017, Lv 2017, Deshmukh 2017, Yu 2015]
- darunavir (TMC-114); Human immunodeficiency virus 1 [Chen 2010]
- darunavir (mutations in the gag region NC-p1/TFP-p6/p6pol may influence the selection of darunavir resistance mutations. The I437T/V gag mutation that confers resistance to protease inhibitors reduces the selection of such mutations. Virus with L76V in protease or I437T/V in gag may be already resistant to darunavir); Human immunodeficiency virus 1 [Lambert-Niclot 2008]
- darunavir (study on impact of active site region aspartyl residues 25 and 29 on the binding by differential scanning calorimetry); Human immunodeficiency virus 1 [Sayer 2008b]

Enzyme: EC 3.4.23.16: HIV-1 retropepsin.

References:
[Meek 1994] Meek, T.D.; Rodriguez, E.J.; Angeles, T.S. Use of steady state kinetic methods to elucidate the kinetic and chemical mechanisms of retroviral proteases (1994), Methods Enzymol., 241, 127-156.
[Ringe 1994] Ringe, D. X-ray structures of retroviral proteases and their inhibitor-bound complexes (1994), Methods Enzymol., 241, 157-177.
[Vacca 1994] Vacca, J.P. Design of tight-binding inhibitors (1994), Methods Enzymol., 241, 311-334.
[Schramm 1993] Schramm, H.J.; Billich, A.; Jaeger, E.; Rucknagel, K.P.; Arnold, G.; Schramm, W. The inhibition of HIV-1 protease by interface peptides (1993), Biochem. Biophys. Res. Commun., 194, 595-600.
[Athauda 1993] Athauda, S.B.P.; Ido, E.; Arakawa, H.; Nishigai, M.; Kyushiki, H.; Yoshinaka, Y.; Takahashi, T.; Ikai, A.; Tang, J.; Takahashi, K. Entrapment and inhibition of human immunodeficiency virus proteinase by alpha 2-macroglobulin and structural changes in the inhibitor (1993), J. Biochem., 113, 742-746.
[Blundell 1990] Blundell, T.L.; Lapatto, R.; Wilderspin, A.F.; Hemmings, A.M.; Hobart, P.M.; Danley, D.E.; Whittle, P.J. The 3-D structure of HIV-1 proteinase and the design of antiviral agents for the treatment of AIDS (1990), Trends Biochem. Sci., 15, 425-430.
[Louis 1998] Louis, J.M.; Dyda, F.; Nashed, N.T.; Kimmel, A.R.; Davies, D.R. Hydrophilic peptides derived from the transframe region of Gag-Pol inhibit the HIV-1 protease (1998), Biochemistry, 37, 2105-2110.
[Davis 1996] Davis, D.A.; Dorsey, K.; Wingfield, P.T.; Stahl, S.J.; Kaufman, J.; Fales, H.M.; Levine, R.L. Regulation of HIV-1 protease activity through cysteine modification (1996), Biochemistry, 35, 2482-2488.
[Silva 1996] Silva, A.M.; Cachau, R.E.; Sham, H.L.; Erickson, J.W. Inhibition and catalytic mechanism of HIV-1 aspartic protease (1996), J. Mol. Biol., 255, 321-346.
[Tossi 2003] Tossi, A.; Benedetti, F.; Norbedo, S.; Skrbec, D.; Berti, F.; Romeo, D. Small hydroxyethylene-based peptidomimetics inhibiting both HIV-1 and C. albicans aspartic proteases (2003), Bioorg. Med. Chem., 11, 4719-4727.
[Clemente 2004] Clemente, J.C.; Moose, R.E.; Hemrajani, R.; Whitford, L.R.; Govindasamy, L.; Reutzel, R.; McKenna, R.; Agbandje-McKenna, M.; Goodenow, M.M.; Dunn, B.M. Comparing the accumulation of active- and nonactive-site mutations in the HIV-1 protease (2004), Biochemistry, 43, 12141-12151.
[Specker 2006] Specker, E.; Boettcher, J.; Brass, S.; Heine, A.; Lilie, H.; Schoop, A.; Mueller, G.; Griebenow, N.; Klebe, G. Unexpected novel binding mode of pyrrolidine-based aspartyl protease inhibitors: design, synthesis and crystal structure in complex with HIV protease (2006), ChemMedChem, 1, 106-117.
[Tie 2005] Tie, Y.; Boross, P.I.; Wang, Y.F.; Gaddis, L.; Liu, F.; Chen, X.; Tozser, J.; Harrison, R.W.; Weber, I.T. Molecular basis for substrate recognition and drug resistance from 1.1 to 1.6 angstroms resolution crystal structures of HIV-1 protease mutants with substrate analogs (2005), FEBS J., 272, 5265-5277.
[Dunn 2004] Dunn, B.M. Human immunodeficiency virus 2 retropepsin (2004), Handbook of Proteolytic Enzymes (Barrett, A. J. ; Rowlings, N. D. ; Woessner, J. F. , eds. ), 1, 154-157.
[Surleraux 2005] Surleraux, D.L.; de Kock, H.A.; Verschueren, W.G.; Pille, G.M.; Maes, L.J.; Peeters, A.; Vendeville, S.; De Meyer, S.; Azijn, H.; Pauwels, R.; de Bethune, M.P.; King, N.M.; Prabu-Jeyabalan, M.; Schiffer, C.A.; Wigerinck, P.B. Design of HIV-1 protease inhibitors active on multidrug-resistant virus (2005), J. Med. Chem., 48, 1965-1973.
[Liu 2005] Liu, F.; Boross, P.I.; Wang, Y.F.; Tozser, J.; Louis, J.M.; Harrison, R.W.; Weber, I.T. Kinetic, stability, and structural changes in high-resolution crystal structures of HIV-1 protease with drug-resistant mutations L24I, I50V, and G73S (2005), J. Mol. Biol., 354, 789-800.
[Shuman 2004] Shuman, C.F.; Haemaelaeinen, M.D.; Danielson, U.H. Kinetic and thermodynamic characterization of HIV-1 protease inhibitors (2004), J. Mol. Recognit., 17, 106-119.
[Coman 2008] Coman, R.M.; Robbins, A.H.; Fernandez, M.A.; Gilliland, C.T.; Sochet, A.A.; Goodenow, M.M.; McKenna, R.; Dunn, B.M. The contribution of naturally occurring polymorphisms in altering the biochemical and structural characteristics of HIV-1 subtype C protease (2008), Biochemistry, 47, 731-743.
[Mimoto 2008] Mimoto, T.; Nojima, S.; Terashima, K.; Takaku, H.; Shintani, M.; Hayashi, H. Structure-activity relationships of novel HIV-1 protease inhibitors containing the 3-amino-2-chlorobenzoyl-allophenylnorstatine structure (2008), Bioorg. Med. Chem., 16, 1299-1308.
[Narendra Babu 2008] Narendra Babu, S.N.; Rangappa, K.S. Design, synthesis and structure-activity study of shorter hexa peptide analogues as HIV-1 protease inhibitors (2008), Bioorg. Med. Chem., 16, 874-880.
[Altman 2008a] Altman, M.D.; Ali, A.; Kumar Reddy, G.S.; Nalam, M.N.; Anjum, S.G.; Cao, H.; Chellappan, S.; Kairys, V.; Fernandes, M.X.; Gilson, M.K.; Schiffer, C.A.; Rana, T.M.; Tidor, B. HIV-1 protease inhibitors from inverse design in the substrate envelope exhibit subnanomolar binding to drug-resistant variants (2008), J. Am. Chem. Soc., 130, 6099-6113.
[Sayer 2008a] Sayer, J.M.; Liu, F.; Ishima, R.; Weber, I.T.; Louis, J.M. Effect of the active-site D25N mutation on the structure, stability and ligand binding of the mature HIV-1 protease (2008), J. Biol. Chem., 283, 13459-13470.
[Lee 2008a] Lee, J.S.; Hattori, M.; Kim, J. Inhibition of HIV-1 protease and RNase H of HIV-1 reverse transcriptase activities by long chain phenols from the sarcotestas of Ginkgo biloba (2008), Planta Med., 74, 532-534.
[Dekhtyar 2008] Dekhtyar, T.; Ng, T.I.; Lu, L.; Masse, S.; DeGoey, D.A.; Flosi, W.J.; Grampovnik, D.J.; Klein, L.L.; Kempf, D.J.; Molla, A. Characterization of a novel human immunodeficiency virus type 1 protease inhibitor, A-790742 (2008), Antimicrob. Agents Chemother., 52, 1337-1344.
[Lee 2008b] Lee, J.S.; Miyashiro, H.; Nakamura, N.; Hattori, M. Two new triterpenes from the rhizome of Dryopteris crassirhizoma, and inhibitory activities of its constituents on human immunodeficiency virus-1 protease (2008), Chem. Pharm. Bull., 56, 711-714.
[Lambert-Niclot 2008] Lambert-Niclot, S.; Flandre, P.; Malet, I.; Canestri, A.; Soulie, C.; Tubiana, R.; Brunet, C.; Wirden, M.; Katlama, C.; Calvez, V.; Marcelin, A.G. Impact of gag mutations on selection of darunavir resistance mutations in HIV-1 protease (2008), J. Antimicrob. Chemother., 62, 905-908.
[Liu 2008] Liu, F.; Kovalevsky, A.Y.; Tie, Y.; Ghosh, A.K.; Harrison, R.W.; Weber, I.T. Effect of flap mutations on structure of HIV-1 protease and inhibition by saquinavir and darunavir (2008), J. Mol. Biol., 381, 102-115.
[Boettcher 2008] Boettcher, J.; Blum, A.; Heine, A.; Diederich, W.E.; Klebe, G. Structural and kinetic analysis of pyrrolidine-based inhibitors of the drug-resistant Ile84Val mutant of HIV-1 protease (2008), J. Mol. Biol., 383, 347-357.
[Chen 2009] Chen, J.; Yang, M.; Hu, G.; Shi, S.; Yi, C.; Zhang, Q. Insights into the functional role of protonation states in the HIV-1 protease-BEA369 complex: molecular dynamics simulations and free energy calculations (2009), J. Mol. Model., 15, 1245-1252.
[Sayer 2008b] Sayer, J.M.; Louis, J.M. Interactions of different inhibitors with active-site aspartyl residues of HIV-1 protease and possible relevance to pepsin (2008), Proteins, 75, 556-568.
[Moore 2008] Moore, M.D.; Fu, W.; Soheilian, F.; Nagashima, K.; Ptak, R.G.; Pathak, V.K.; Hu, W.S. Suboptimal inhibition of protease activity in human immunodeficiency virus type 1: effects on virion morphogenesis and RNA maturation (2008), Virology, 379, 152-160.
[Lee 2010] Lee, J.; Huh, M.S.; Kim, Y.C.; Hattori, M.; Otake, T. Lignan, sesquilignans and dilignans, novel HIV-1 protease and cytopathic effect inhibitors purified from the rhizomes of Saururus chinensis (2010), Antiviral Res., 85, 425-428.
[Chang 2010] Chang, M.W.; Giffin, M.J.; Muller, R.; Savage, J.; Lin, Y.C.; Hong, S.; Jin, W.; Whitby, L.R.; Elder, J.H.; Boger, D.L.; Torbett, B.E. Identification of broad-based HIV-1 protease inhibitors from combinatorial libraries (2010), Biochem. J., 429, 527-532.
[Blackburn 2009] Blackburn, M.E.; Veloro, A.M.; Fanucci, G.E. Monitoring inhibitor-induced conformational population shifts in HIV-1 protease by pulsed EPR spectroscopy (2009), Biochemistry, 48, 8765-8767.
[Lu 2010] Lu, D.; Sham, Y.Y.; Vince, R. Design, asymmetric synthesis, and evaluation of pseudosymmetric sulfoximine inhibitors against HIV-1 protease (2010), Bioorg. Med. Chem., 18, 2037-2048.
[Deeb 2010] Deeb, O.; Goodarzi, M. Exploring QSARs for inhibitory activity of non-peptide HIV-1 protease inhibitors by GA-PLS and GA-SVM (2010), Chem. Biol. Drug Des., 75, 506-514.
[da Cunha 2009] da Cunha, E.F.; Sippl, W.; de Castro Ramalho, T.; Ceva Antunes, O.A.; de Alencastro, R.B.; Albuquerque, M.G. 3D-QSAR CoMFA/CoMSIA models based on theoretical active conformers of HOE/BAY-793 analogs derived from HIV-1 protease inhibitor complexes (2009), Eur. J. Med. Chem., 44, 4344-4352.
[Chandra 2009] Chandra, S.; Mondal, D.; Agrawal, K.C. HIV-1 protease inhibitor induced oxidative stress suppresses glucose stimulated insulin release: protection with thymoquinone (2009), Exp. Biol. Med. (Maywood), 234, 442-453.
[Ghosh 2009] Ghosh, A.K.; Leshchenko-Yashchuk, S.; Anderson, D.D.; Baldridge, A.; Noetzel, M.; Miller, H.B.; Tie, Y.; Wang, Y.F.; Koh, Y.; Weber, I.T.; Mitsuya, H. Design of HIV-1 protease inhibitors with pyrrolidinones and oxazolidinones as novel P1-ligands to enhance backbone-binding interactions with protease: synthesis, biological evaluation, and protein-ligand X-ray studies (2009), J. Med. Chem., 52, 3902-3914.
[Mahalingam 2010] Mahalingam, A.K.; Axelsson, L.; Ekegren, J.K.; Wannberg, J.; Kihlstroem, J.; Unge, T.; Wallberg, H.; Samuelsson, B.; Larhed, M.; Hallberg, A. HIV-1 protease inhibitors with a transition-state mimic comprising a tertiary alcohol: improved antiviral activity in cells (2010), J. Med. Chem., 53, 607-615.
[Khedkar 2010] Khedkar, V.M.; Ambre, P.K.; Verma, J.; Shaikh, M.S.; Pissurlenkar, R.R.; Coutinho, E.C. Molecular docking and 3D-QSAR studies of HIV-1 protease inhibitors (2010), J. Mol. Model., 16, 1251-1268.
[Dirauf 2010] Dirauf, P.; Meiselbach, H.; Sticht, H. Effects of the V82A and I54V mutations on the dynamics and ligand binding properties of HIV-1 protease (2010), J. Mol. Model., 16, 1577-1583.
[Chen 2010] Chen, J.; Zhang, S.; Liu, X.; Zhang, Q. Insights into drug resistance of mutations D30N and I50V to HIV-1 protease inhibitor TMC-114: free energy calculation and molecular dynamic simulation (2010), J. Mol. Model., 16, 459-468.
[Nalam 2010] Nalam, M.N.; Ali, A.; Altman, M.D.; Reddy, G.S.; Chellappan, S.; Kairys, V.; Ozen, A.; Cao, H.; Gilson, M.K.; Tidor, B.; Rana, T.M.; Schiffer, C.A. Evaluating the substrate-envelope hypothesis: structural analysis of novel HIV-1 protease inhibitors designed to be robust against drug resistance (2010), J. Virol., 84, 5368-5378.
[Vathipadiekal 2010] Vathipadiekal, V.; Umasankar, P.K.; Patole, M.S.; Rao, M. Molecular cloning, over expression, and activity studies of a peptidic HIV-1 protease inhibitor: designed synthetic gene to functional recombinant peptide (2010), Peptides, 31, 16-21.
[Hilton 2010] Hilton, B.J.; Wolkowicz, R. An Assay to Monitor HIV-1 Protease Activity for the Identification of Novel Inhibitors in T-Cells (2010), PLoS ONE, 5, e10940.
[Rhee 2010] Rhee, S.Y.; Taylor, J.; Fessel, W.J.; Kaufman, D.; Towner, W.; Troia, P.; Ruane, P.; Hellinger, J.; Shirvani, V.; Zolopa, A.; Shafer, R.W. HIV-1 protease mutations and protease inhibitor cross-resistance (2010), Antimicrob. Agents Chemother., 54, 4253-4261.
[Gao 2011] Gao, B.L.; Zhang, C.M.; Yin, Y.Z.; Tang, L.Q.; Liu, Z.P. Design and synthesis of potent HIV-1 protease inhibitors incorporating hydroxyprolinamides as novel P2 ligands (2011), Bioorg. Med. Chem. Lett., 21, 3730-3733.
[Ali 2010] Ali, A.; Reddy, G.S.; Nalam, M.N.; Anjum, S.G.; Cao, H.; Schiffer, C.A.; Rana, T.M. Structure-based design, synthesis, and structure-activity relationship studies of HIV-1 protease inhibitors incorporating phenyloxazolidinones (2010), J. Med. Chem., 53, 7699-7708.
[Ghosh 2011] Ghosh, A.K.; Chapsal, B.D.; Baldridge, A.; Steffey, M.P.; Walters, D.E.; Koh, Y.; Amano, M.; Mitsuya, H. Design and synthesis of potent HIV-1 protease inhibitors incorporating hexahydrofuropyranol-derived high affinity P2 ligands: structure-activity studies and biological evaluation (2011), J. Med. Chem., 54, 622-634.
[Ganguly 2011] Ganguly, A.K.; Alluri, S.S.; Caroccia, D.; Biswas, D.; Wang, C.H.; Kang, E.; Zhang, Y.; McPhail, A.T.; Carroll, S.S.; Burlein, C.; Munshi, V.; Orth, P.; Strickland, C. Design, synthesis, and X-ray crystallographic analysis of a novel class of HIV-1 protease inhibitors (2011), J. Med. Chem., 54, 7176-7183.
[He 2011] He, M.; Yang, N.; Sun, C.; Yao, X.; Yang, M. Modification and biological evaluation of novel 4-hydroxy-pyrone derivatives as non-peptidic HIV-1 protease inhibitors (2011), Med. Chem. Res., 20, 200-209.
[Tie 2012] Tie, Y.; Wang, Y.F.; Boross, P.I.; Chiu, T.Y.; Ghosh, A.K.; Tozser, J.; Louis, J.M.; Harrison, R.W.; Weber, I.T. Critical differences in HIV-1 and HIV-2 protease specificity for clinical inhibitors (2012), Protein Sci., 21, 339-350.
[Ishima 2010] Ishima, R.; Gong, Q.; Tie, Y.; Weber, I.; Louis, J. Highly conserved glycine 86 and arginine 87 residues contribute differently to the structure and activity of the mature HIV-1 protease (2010), Proteins, 78, 1015-1025.
[Agniswamy 2019] Agniswamy, J.; Kneller, D.W.; Brothers, R.; Wang, Y.F.; Harrison, R.W.; Weber, I.T. Highly drug-resistant HIV-1 protease mutant PRS17 shows enhanced binding to substrate analogues (2019), ACS Omega, 4, 8707-8719 .
[Cong 2018] Cong, Y.; Li, Y.; Jin, K.; Zhong, S.; Zhang, J.Z.H.; Li, H.; Duan, L. Exploring the reasons for decrease in binding affinity of HIV-2 against HIV-1 protease complex using interaction entropy under polarized force field (2018), Front. Chem., 6, 380 .
[Gerlits 2017] Gerlits, O.; Keen, D.A.; Blakeley, M.P.; Louis, J.M.; Weber, I.T.; Kovalevsky, A. Room temperature neutron crystallography of drug resistant HIV-1 protease uncovers limitations of X-ray structural analysis at 100 K (2017), J. Med. Chem., 60, 2018-2025 .
[Lv 2017] Lv, Y.; Li, J.; Fang, J.; Jiao, X.; Yan, L.; Shan, B. Systematic profiling of substrate binding response to multidrug-resistant mutations in HIV-1 protease Implication for combating drug resistance (2017), J. Mol. Graph. Model., 74, 83-88 .
[Olajuyigbe 2016] Olajuyigbe, F.M.; Demitri, N.; De Zorzi, R.; Geremia, S. Developing HIV-1 protease inhibitors through stereospecific reactions in protein crystals (2016), Molecules, 21, 1458 .
[Deshmukh 2017] Deshmukh, L.; Tugarinov, V.; Louis, J.M.; Clore, G.M. Binding kinetics and substrate selectivity in HIV-1 protease-Gag interactions probed at atomic resolution by chemical exchange NMR (2017), Proc. Natl. Acad. Sci. USA, 114, E9855-E9862 .
[Yu 2015] Yu, Y.; Wang, J.; Shao, Q.; Shi, J.; Zhu, W. Effects of drug-resistant mutations on the dynamic properties of HIV-1 protease and inhibition by amprenavir and darunavir (2015), Sci. Rep., 5, 10517 .